Equation: EDTA + 2 FMNH2 + 2 O2 = ethylenediaminediacetate + 2 FMN + 2 glyoxylate + 2 H2O + 3 H(+)
Left side:
- EDTA [EDTA(2−)]: CHEBI:64755; formula C10H14N2O8, charge -2; SMILES O=C([O-])C[NH+](CC[NH+](CC(=O)[O-])CC(=O)[O-])CC(=O)[O-]
- 2 x FMNH2 [FMNH2(2−)]: CHEBI:57618; formula C17H21N4O9P, charge -2; SMILES Cc1cc2c(cc1C)N(C[C@H](O)[C@H](O)[C@H](O)COP(=O)([O-])[O-])c1[nH]c(=O)[nH]c(=O)c1N2
- 2 x O2 [dioxygen]: CHEBI:15379; formula O2, charge 0; SMILES O=O
Right side:
- ethylenediaminediacetate [ethylenediaminediacetate(1−)]: CHEBI:131922; formula C6H11N2O4, charge -1; SMILES O=C([O-])CNCC[NH2+]CC(=O)[O-]
- 2 x FMN [FMN(3−)]: CHEBI:58210; formula C17H18N4O9P, charge -3; SMILES Cc1cc2nc3c(=O)[n-]c(=O)nc-3n(C[C@H](O)[C@H](O)[C@H](O)COP(=O)([O-])[O-])c2cc1C
- 2 x glyoxylate: CHEBI:36655; formula C2HO3, charge -1; SMILES O=CC(=O)[O-]
- 2 x H2O [water]: CHEBI:15377; formula H2O, charge 0; SMILES O
- 3 x H(+) [hydron]: CHEBI:15378; formula H, charge 1; SMILES [H+]
Reaction SMILES (left to right): O=C([O-])C[NH+](CC[NH+](CC(=O)[O-])CC(=O)[O-])CC(=O)[O-].CC1=C(C)C=C2C(=C1)NC1=C(NC(=O)NC1=O)N2C[C@H](O)[C@H](O)[C@H](O)COP(=O)([O-])[O-].CC1=C(C)C=C2C(=C1)NC1=C(NC(=O)NC1=O)N2C[C@H](O)[C@H](O)[C@H](O)COP(=O)([O-])[O-].O=O.O=O>>O=C([O-])CNCC[NH2+]CC(=O)[O-].CC1=C(C)C=C2C(=C1)/N=C1/C(=O)[N-]C(=O)N=C1N2C[C@H](O)[C@H](O)[C@H](O)COP(=O)([O-])[O-].CC1=C(C)C=C2C(=C1)/N=C1/C(=O)[N-]C(=O)N=C1N2C[C@H](O)[C@H](O)[C@H](O)COP(=O)([O-])[O-].[H]C(=O)C(=O)[O-].[H]C(=O)C(=O)[O-].[H]O[H].[H]O[H].[H+].[H+].[H+]
Status: approved, chemically balanced.

Literature: PMID:11157232, PMID:9683478, PMID:9371437

Enzyme classification: EC 1.14.14.33, ethylenediaminetetraacetate monooxygenase
Cross-references: MetaCyc RXN-17509; KEGG R11456
Comment: Multi-step reaction: RHEA:49760 and RHEA:49764.
Rhea entry RHEA:40987.
